Reaction: H(+) (MNXM1) [side 1] + ADP (MNXM40333) [side 1] + 1-hexadecanoyl-2-(9Z,12Z-octadecadienoyl)-sn-glycero-3-phospho-L-serine (MNXM78611) [side 2] + phosphate (MNXM9) [side 1] = ATP (MNXM3) [side 1] + 1-hexadecanoyl-2-(9Z,12Z-octadecadienoyl)-sn-glycero-3-phospho-L-serine (MNXM78611) [side 1] + H2O (WATER) [side 1]
Mass and charge balanced. Transport between compartments.
Compounds:
- H(+) (MNXM1; mnx:PROTON), H, charge 1, SMILES [H+]
- ADP (MNXM40333; chebi:456216), C10H12N5O10P2, charge -3, SMILES NC1=NC=NC2=C1N=CN2[C@@H]1O[C@H](COP(=O)([O-])OP(=O)([O-])[O-])[C@@H](O)[C@H]1O
- 1-hexadecanoyl-2-(9Z,12Z-octadecadienoyl)-sn-glycero-3-phospho-L-serine (MNXM78611; chebi:75031), C40H73NO10P, charge -1, SMILES CCCCC/C=C\C/C=C\CCCCCCCC(=O)O[C@H](COC(=O)CCCCCCCCCCCCCCC)COP(=O)([O-])OC[C@H]([NH3+])C(=O)[O-]
- phosphate (MNXM9; chebi:43474), HO4P, charge -2, SMILES [H]OP(=O)([O-])[O-]
- ATP (MNXM3; chebi:30616), C10H12N5O13P3, charge -4, SMILES NC1=NC=NC2=C1N=CN2[C@@H]1O[C@H](COP(=O)([O-])OP(=O)([O-])OP(=O)([O-])[O-])[C@@H](O)[C@H]1O
- H2O (WATER; mnx:WATER), H2O, charge 0, SMILES [H]O[H]

The same reaction in each source database:
- ModelSEED: H2O [inside] + ATP [inside] + 1-16:0-2-18:2-phosphatidylserine [inside] = ADP [inside] + Phosphate [inside] + H+ [inside] + 1-16:0-2-18:2-phosphatidylserine [outside]

Names: Mg2+-ATPase; 3.6.3.1-RXN.ce.metaexp.CPD-8333_CPD-8333; ATP phosphohydrolase (phospholipid-flipping); aminophospholipid-transporting ATPase; flippase; phospholipid-translocating ATPase
EC numbers: 3.6.3.1 (Transferred entry: 7.6.2.1)
Source identifiers: ModelSEED rxn18270
MetaNetX MNXR174597
